Reaction: CO2 (MNXM13) + (E)-9-(methylsulfanyl)nonanal oxime (MNXM3523) + 2 [Oxidized NADPH---hemoprotein reductase] (MNXM729103) + 3 H2O (WATER) = 2 [Reduced NADPH---hemoprotein reductase] (MNXM728239) + Hexahomomethionine (MNXM730718) + 2 O2 (MNXM735438)
Not balanced or not checked.

The same reaction in each source database:
- KEGG: Hexahomomethionine + 2 [Reduced NADPH---hemoprotein reductase] + 2 Oxygen <=> 9-Methylthiononanaldoxime + 2 [Oxidized NADPH---hemoprotein reductase] + CO2 + 3 H2O

Names: hexahomomethionine,[NADPH---hemoprotein reductase]:oxygen oxidoreductase; homomethionine N-monooxygenase
EC numbers: 1.14.14.42 (homomethionine N-monooxygenase)
Source identifiers: KEGG R08675
MetaNetX MNXR150377
